KLK7 (kallikrein-related peptidase 7)
Signalling relations curated in SPIKE. Organism: Homo sapiens.

Member of: Kallikreins (family)